Pathway figure: Scheme showing the synthetic pathway of VSN16 and some analogues from 3-iodobenzoic acid via N-(2-hydroxy-1-methyl-ethyl)-3-iodobenzamide (1) using the palladium-catalysed Sonogashira coupling reaction
Paper: Vascular pharmacology of a novel cannabinoid-like compound, 3-(5-dimethylcarbamoyl-pent-1-enyl)-N-(2-hydroxy-1-methyl-ethyl)benzamide (VSN16) in the rat. P M Hoi, et al. Br J Pharmacol. 2007 Nov;152(5):751-764. PMC2190032, F1

Caption: Scheme showing the synthetic pathway of VSN16 and some analogues from 3-iodobenzoic acid via N-(2-hydroxy-1-methyl-ethyl)-3-iodobenzamide (1) using the palladium-catalysed Sonogashira coupling reaction. Alkenes are shown in the Z configurations as these are the forms isolated in the synthesis. Reagents: (a) EDCI, DCM, Et3N, room temperature; (b) (i) tetrakis(triphenylphosphine)palladium(0), Cu(I)I, pyrrolidine, 60°C; (ii) DOWEX50 WX80 acetonitrile; (c) (i) EtOCOCl, Et3N, −10°C; (ii) Et3N, H2O, tetrahydrofuran, substituted amine HCL, 0°C to 5°C; (d) quinoline, palladium on barium sulphate (5%), MeOH, H2 atmospheric pressure; (e) borohydride polymer-supported, (CH3COO)2Ni·4H2O, MeOH, H2 atmospheric pressure; (f) bis(triphenylphosphine)palladium(II) chloride, Cu(I)I, Et3N, DMF, 60°C; (g) DOWEX50 WX80 MeOH; (h) concentrated NH3, room temperature.
